Organism: Legionella pneumophila

Sub-pathway: L-homoserine from L-aspartate
Step 2 of 3: Aspartate-semialdehyde dehydrogenase, gene asd, UniProt O31219, EC 1.2.1.11
  L-aspartate 4-semialdehyde + phosphate + NADP(+) = 4-phospho-L-aspartate + NADPH + H(+) [RHEA:24284]
  Function: Catalyzes the NADPH-dependent formation of L-aspartate-semialdehyde (L-ASA) by the reductive dephosphorylation of L-aspartyl-4-phosphate.
  Evidence for the pathway: by sequence model

Pathway: L-methionine biosynthesis via de novo pathway (amino-acid biosynthesis) in Legionella pneumophila.
